A mathematical model (Homo sapiens)

Compartments: compartment_1 (size 1)

Species
- TF: initial 2.5e-11; UniProt P13726 F3
- TF_VII: initial 0; UniProt P13726 F3; UniProt P08709 F7
- VII: initial 1e-08; UniProt P08709 F7
- TF_VIIa: initial 0; UniProt P13726 F3; UniProt P08709 F7
- VIIa: initial 1e-10; UniProt P08709 F7
- Xa: initial 0; UniProt P00742 F10
- IIa: initial 0; UniProt P00734 F2
- TF_VIIa_X: initial 0; UniProt P13726 F3; UniProt P00742 F10; UniProt P08709 F7
- X: initial 1.6e-07; UniProt P00742 F10
- TF_VIIa_Xa: initial 0; UniProt P13726 F3; UniProt P00742 F10; UniProt P08709 F7
- IX: initial 9e-08; UniProt P00740 F9
- TF_VIIa_IX: initial 0; UniProt P13726 F3; UniProt P00740 F9; UniProt P08709 F7
- IXa: initial 0; UniProt P00740 F9
- II: initial 1.4e-06; UniProt P00734 F2
- VIII: initial 7e-10; UniProt P00451 F8
- VIIIa: initial 0; UniProt P00451 F8
- IXa_VIIIa: initial 0; UniProt P00740 F9; UniProt P00451 F8
- IXa_VIIIa_X: initial 0; UniProt P00742 F10; UniProt P00740 F9; UniProt P00451 F8
- VIIIa1_L: initial 0; UniProt P00451 F8
- VIIIa2: initial 0; UniProt P00451 F8
- V: initial 2e-08; UniProt P12259 F5
- Va: initial 0; UniProt P12259 F5
- Xa_Va: initial 0; UniProt P12259 F5; UniProt P00742 F10
- Xa_Va_II: initial 0; UniProt P00734 F2; UniProt P12259 F5; UniProt P00742 F10
- mIIa: initial 0; UniProt P00734 F2
- TFPI: initial 2.5e-09; UniProt P10646 TFPI
- Xa_TFPI: initial 0; UniProt P00742 F10; UniProt P10646 TFPI
- TF_VIIa_Xa_TFPI: initial 0; UniProt P13726 F3; UniProt P00742 F10; UniProt P08709 F7; UniProt P10646 TFPI
- ATIII: initial 3.4e-06; UniProt P01008 SERPINC1
- Xa_ATIII: initial 0; UniProt P00742 F10; UniProt P01008 SERPINC1
- mIIa_ATIII: initial 0; UniProt P01008 SERPINC1; UniProt P00734 F2
- IXa_ATIII: initial 0; UniProt P00740 F9; UniProt P01008 SERPINC1
- IIa_ATIII: initial 0; UniProt P01008 SERPINC1; UniProt P00734 F2
- TF_VIIa_ATIII: initial 0; UniProt P13726 F3; UniProt P01008 SERPINC1; UniProt P08709 F7

Reactions
1. R1: TF + VII <=> TF_VII
   rate = compartment_1 * (k2 * TF * VII - k1 * TF_VII)
2. R2: TF + VIIa <=> TF_VIIa
   rate = compartment_1 * (k4 * TF * VIIa - k3 * TF_VIIa)
3. R3: TF_VIIa + VII => TF_VIIa + VIIa
   rate = compartment_1 * k5 * TF_VIIa * VII
4. R4: Xa + VII => Xa + VIIa
   rate = compartment_1 * k6 * Xa * VII
5. R5: IIa + VII => IIa + VIIa
   rate = compartment_1 * k7 * IIa * VII
6. R6: TF_VIIa + X <=> TF_VIIa_X
   rate = compartment_1 * (k9 * TF_VIIa * X - k8 * TF_VIIa_X)
7. R7: TF_VIIa + Xa <=> TF_VIIa_Xa
   rate = compartment_1 * (k12 * TF_VIIa * Xa - k11 * TF_VIIa_Xa)
8. R8: TF_VIIa + IX <=> TF_VIIa_IX
   rate = compartment_1 * (k14 * TF_VIIa * IX - k13 * TF_VIIa_IX)
9. R9: Xa + II => Xa + IIa
   rate = compartment_1 * k16 * Xa * II
10. R10: IIa + VIII => IIa + VIIIa
   rate = compartment_1 * k17 * IIa * VIII
11. R11: IXa + VIIIa <=> IXa_VIIIa
   rate = compartment_1 * (k19 * IXa * VIIIa - k18 * IXa_VIIIa)
12. R12: IXa_VIIIa + X <=> IXa_VIIIa_X
   rate = compartment_1 * (k21 * IXa_VIIIa * X - k20 * IXa_VIIIa_X)
13. R13: VIIIa <=> VIIIa1_L + VIIIa2
   rate = compartment_1 * (k24 * VIIIa - k23 * VIIIa1_L * VIIIa2)
14. R14: IXa_VIIIa_X => VIIIa1_L + VIIIa2 + X + IXa
   rate = compartment_1 * k25 * IXa_VIIIa_X
15. R15: IXa_VIIIa => VIIIa1_L + VIIIa2 + IXa
   rate = compartment_1 * k25 * IXa_VIIIa
16. R16: IIa + V => IIa + Va
   rate = compartment_1 * k26 * IIa * V
17. R17: Xa + Va <=> Xa_Va
   rate = compartment_1 * (k28 * Xa * Va - k27 * Xa_Va)
18. R18: Xa_Va + II <=> Xa_Va_II
   rate = compartment_1 * (k30 * Xa_Va * II - k29 * Xa_Va_II)
19. R19: mIIa + Xa_Va => IIa + Xa_Va
   rate = compartment_1 * k32 * mIIa * Xa_Va
20. R20: Xa + TFPI <=> Xa_TFPI
   rate = compartment_1 * (k34 * Xa * TFPI - k33 * Xa_TFPI)
21. R21: TF_VIIa_Xa + TFPI <=> TF_VIIa_Xa_TFPI
   rate = compartment_1 * (k36 * TF_VIIa_Xa * TFPI - k35 * TF_VIIa_Xa_TFPI)
22. R22: TF_VIIa + Xa_TFPI => TF_VIIa_Xa_TFPI
   rate = compartment_1 * k37 * TF_VIIa * Xa_TFPI
23. R23: Xa + ATIII => Xa_ATIII
   rate = compartment_1 * k38 * Xa * ATIII
24. R24: mIIa + ATIII => mIIa_ATIII
   rate = compartment_1 * k39 * mIIa * ATIII
25. R25: IXa + ATIII => IXa_ATIII
   rate = compartment_1 * k40 * IXa * ATIII
26. R26: IIa + ATIII => IIa_ATIII
   rate = compartment_1 * k41 * IIa * ATIII
27. R27: TF_VIIa + ATIII => TF_VIIa_ATIII
   rate = compartment_1 * k42 * TF_VIIa * ATIII
28. R6b: TF_VIIa_X => TF_VIIa_Xa
   rate = compartment_1 * k10 * TF_VIIa_X
29. R8b: TF_VIIa_IX => TF_VIIa + IXa
   rate = compartment_1 * k15 * TF_VIIa_IX
30. R12b: IXa_VIIIa_X => IXa_VIIIa + Xa
   rate = compartment_1 * k22 * IXa_VIIIa_X
31. R18b: Xa_Va_II => Xa_Va + mIIa
   rate = compartment_1 * k31 * Xa_Va_II

Rules and equations
- IIa_plus_1_2mIIa = IIa + 1.2 * mIIa

Parameters
k1 = 0.0031; k2 = 3.2e+06; k3 = 0.0031; k4 = 2.3e+07; k5 = 440000; k6 = 1.3e+07; k7 = 23000; k8 = 1.05; k9 = 2.5e+07; k10 = 6; k11 = 19; k12 = 2.2e+07
k13 = 2.4; k14 = 1e+07; k15 = 1.8; k16 = 7500; k17 = 2e+07; k18 = 0.005; k19 = 1e+07; k20 = 0.001; k21 = 1e+08; k22 = 8.2; k23 = 22000; k24 = 0.006
k25 = 0.001; k26 = 2e+07; k27 = 0.2; k28 = 4e+08; k29 = 103; k30 = 1e+08; k31 = 63.5; k32 = 1.5e+07; k33 = 0.00036; k34 = 900000; k35 = 0.00011; k36 = 3.2e+08
k37 = 5e+07; k38 = 1500; k39 = 7100; k40 = 490; k41 = 7100; k42 = 230

This is Hockin2002_BloodCoagulation (BioModels BIOMD0000000335).

Organism: Homo sapiens
Publication: PMID 11893748
Annotated as: GO:0007596

This model is from the article:
A model for the stoichiometric regulation of blood coagulation.
Hockin MF, Jones KC, Everse SJ, Mann KG. Journal of Biological ChemistryVolume 277, Issue 21, 24 May 2002, Pages 18322 -18333 11893748,
Abstract:
We have developed a model of the extrinsic blood coagulation system that includes the stoichiometric anticoagulants. The model accounts for the formation, expression, and propagation of the vitamin K-dependent procoagulant complexes and extends our previous model by including: (a) the tissue factor pathway inhibitor (TFPI)-mediated inactivation of tissue factor (TF).VIIa and its product complexes; (b) the antithrombin-III (AT-III)-mediated inactivation of IIa, mIIa, factor VIIa, factor IXa, and factor Xa; (c) the initial activation of factor V and factor VIII by thrombin generated by factor Xa-membrane; (d) factor VIIIa dissociation/activity loss; (e) the binding competition and kinetic activation steps that exist between TF and factors VII and VIIa; and (f) the activation of factor VII by IIa, factor Xa, and factor IXa. These additions to our earlier model generate a model consisting of 34 differential equations with 42 rate constants that together describe the 27 independent equilibrium expressions, which describe the fates of 34 species. Simulations are initiated by "exposing" picomolar concentrations of TF to an electronic milieu consisting of factors II, IX, X, VII, VIIa, V, and VIIII, and the anticoagulants TFPI and AT-III at concentrations found in normal plasma or associated with coagulation pathology. The reaction followed in terms of thrombin generation, proceeds through phases that can be operationally defined as initiation, propagation, and termination. The generation of thrombin displays a nonlinear dependence upon TF, AT-III, and TFPI and the combination of these latter inhibitors displays kinetic thresholds. At subthreshold TF, thrombin production/expression is suppressed by the combination of TFPI and AT-III; for concentrations above the TF threshold, the bolus of thrombin produced is quantitatively equivalent. A comparison of the model with empirical laboratory data illustrates that most experimentally observable parameters are captured, and the pathology that results in enhanced or deficient thrombin generation is accurately described.